Organism: Escherichia coli K-12 MG1655
EC: 4.2.1.59
Location: Cytoplasm
General function: Involved in hydro-lyase activity
Specific function: Involved in saturated fatty acids biosynthesis

## Reactions
(3R)-3-Hydroxybutanoyl-[acyl-carrier protein] <=> But-2-enoyl-[acyl-carrier protein] + Water
(3R)-3-Hydroxydecanoyl-[acyl-carrier protein] <=> trans-Dec-2-enoyl-[acp] + Water
(3R)-3-Hydroxyoctanoyl-[acyl-carrier protein] <=> trans-Oct-2-enoyl-[acp] + Water
(3R)-3-Hydroxypalmitoyl-[acyl-carrier protein] <=> trans-Hexadec-2-enoyl-[acp] + Water
(3R)-3-Hydroxytetradecanoyl-[acyl-carrier protein] <=> trans-Tetradec-2-enoyl-[acp] + Water
(R)-3-Hydroxyhexanoyl-[acp] <=> trans-Hex-2-enoyl-[acp] + Water
(R)-3-Hydroxydodecanoyl-[acp] <=> trans-Dodec-2-enoyl-[acp] + Water
3-Hydroxyoctadecanoyl-[acp] <=> (2E)-Octadecenoyl-[acp] + Water
(3R)-3-Hydroxyacyl-[acyl-carrier protein] <=> trans-2,3-Dehydroacyl-[acyl-carrier protein] + Water
3-Hydroxyglutaryl-[acp] methyl ester => Water + Enoylglutaryl-[acp] methyl ester
3-Hydroxypimeloyl-[acp] methyl ester => an enoylpimeloyl-[acp] methyl ester + Water
a 3R-hydroxy cis Δ7-tetradecenoyl-[acp] => Water + trans-Δ3-cis-Δ7-tetradecenoyl-[acp]
3R-hydroxy cis Δ9-hexadecenoyl-[acp] => Water + trans-Δ3-cis-Δ9-hexadecenoyl-[acp]
(R)-3-hydroxy-cis-vaccenoyl-[acp] => Water + cis-vaccen-2-enoyl-[acp]
(3R)-3-hydroxyacyl-[acyl-carrier protein] => Water + trans-2-enoyl-[acyl-carrier protein]
(R)-3-hydroxybutanoyl-[acp] => Water + crotonyl-[acp]
(R)-3-hydroxyhexanoyl-[acp] => Water + trans hex-2-enoyl-[acp]
an (R)-3-hydroxydecanoyl-[acp] => Water + a trans-Δ2-decenoyl-[acp]
(R)-3-hydroxydodecanoyl-[acp] => Water + trans dodec-2-enoyl-[acp]
(R)-3-hydroxypalmitoyl-[acp] => Water + trans hexadecenoyl-[acp]
a 3R-hydroxyglutaryl-[acp] methyl ester => Water + Enoylglutaryl-[acp] methyl ester
(R)-3-hydroxyoctanoyl-[acp] => Water + trans oct-2-enoyl-[acp]
(3R)-3-hydroxymyristoyl-[acp] => Water + trans tetradec-2-enoyl-[acp]
a (3R)-hydroxy cis Δ5-dodecenoyl-[acp] => Water + trans-Δ3-cis-Δ5-dodecenoyl-[acp]
(R)-3-hydroxy-cis-dodec-5-enoyl-[acyl-carrier protein] => Water + trans-3-cis-5-dodecenoyl-[acyl-carrier protein]
(R)-3-hydroxy-cis-palm-9-eoyl-[acyl-carrier protein] => Water + trans-3-cis-9-palmitoleoyl-[acyl-carrier protein]
(R)-3-Hydroxydodecanoyl-[acyl-carrier protein] => Water + trans-Dodec-2-enoyl-[acyl-carrier protein]
(3R)-3-Hydroxyacyl-[acyl-carrier protein] => But-2-enoyl-[acyl-carrier protein] + Water
(R)-3-hydroxy-cis-myristol-7-eoyl-[acyl-carrier protein] => Water + trans-3-cis-7-myristoleoyl-[acyl-carrier protein]
(R)-3-hydroxy-cis-vacc-11-enoyl-[acyl-carrier protein] => Water + trans-3-cis-11-vacceoyl-[acyl-carrier protein]
(R)-3-Hydroxydecanoyl-[acyl-carrier protein] => Water + trans-Dec-2-enoyl-[acyl-carrier protein]
(R)-3-Hydroxyhexanoyl-[acyl-carrier protein] => Water + trans-Hex-2-enoyl-[acyl-carrier protein]
(R)-3-Hydroxyoctadecanoyl-[acyl-carrier protein] => Water + trans-octadec-2-enoyl-[acyl-carrier protein]
(R)-3-Hydroxyoctanoyl-[acyl-carrier protein] => Water + trans-Oct-2-enoyl-[acyl-carrier protein]
(R)-3-Hydroxytetradecanoyl-[acyl-carrier protein] => Water + trans-Tetradec-2-enoyl-[acyl-carrier protein]
R-3-hydroxypalmitoyl-[acyl-carrier protein] => Water + trans-Hexadec-2-enoyl-[acyl-carrier protein]
3 -Hydroxyglutaryl-[acyl-carrier protein] methyl ester => Enoylglutaryl-[acyl-carrier protein] methyl ester + Water
3 -Hydroxypimeloyl-[acyl-carrier protein] methyl ester => Enoylpimeloyl-[acyl-carrier protein] methyl ester + Water

## Metabolites
Water

## Gene Ontology
Component: cell part; cytoplasm; intracellular part
Function: carbon-oxygen lyase activity; catalytic activity; hydro-lyase activity; lyase activity
Process: carboxylic acid metabolic process; cellular metabolic process; fatty acid biosynthetic process; fatty acid metabolic process; metabolic process; monocarboxylic acid metabolic process; organic acid metabolic process; oxoacid metabolic process

## References
PMID 9278503, PMID 3277952, PMID 8354462, PMID 16738553, PMID 7806516, PMID 10048027

Protein: (3R)-hydroxymyristoyl-[acyl-carrier-protein] dehydratase (fabZ, b0180, UniProt P0A6Q6); also called (3R)-hydroxymyristoyl ACP dehydrase, 17 kDa actomyosin component